EC 3.1.2.1: acetyl-CoA hydrolase (BRENDA) (part 1 of 2)
KEGG pathways: Biosynthesis of unsaturated fatty acids; Butanoate metabolism; Fatty acid elongation; Pyruvate metabolism
MetaCyc pathways: 2-oxobutanoate degradation II; bacterial bioluminescence; cutin biosynthesis; gamma-butyrobetaine degradation I; isopropanol biosynthesis (engineered); oleate biosynthesis II (animals and fungi); sporopollenin precursors biosynthesis; stearate biosynthesis I (animals); stearate biosynthesis III (fungi); suberin monomers biosynthesis
BRENDA pathways: acetate fermentation; acetyl CoA biosynthesis; lipid metabolism

Protein:
- Sus scrofa, Crithidia fasciculata, Trypanosoma brucei brucei, Trypanosoma cruzi, Trypanosoma dionisii, Trypanosoma vespertilionis, Rattus norvegicus, Mesocricetus auratus, Ovis aries, Bos taurus, Cavia porcellus, Gallus gallus, Mus musculus, Homo sapiens, Anaerocolumna aminovalerica, Acidaminococcus fermentans, Saccharomyces cerevisiae, Ascaris suum, Cucumis sativus, Pisum sativum, Ricinus communis, Solanum tuberosum, Spinacia oleracea, Zea mays, Methanosarcina barkeri, Neurospora crassa, Bradyrhizobium japonicum, Glycine max, Saccharomyces cerevisiae SC5314, Yarrowia lipolytica, Yarrowia lipolytica W29 [Gergely 1952, Klein 1976, Robinson 1976, Bernson 1976, Snoswell 1978, Grigat 1979, Prass 1980, Namboodiri 1980, Namboodiri 1982, Isohashi 1983a, Isohashi 1983b, Isohashi 1984, Bronfman 1984, Söling 1985, Nakanishi 1985, Matsunaga 1985, Nakanishi 1988, Barker 1987, Chabtree 1989, Mack 1997, Lee 1990, De Mata 1997, Zeiher 1990, Lee 1996, Garras 1995]
- further papers [Grahame 1995, Nakanishi 1993, Hovik 1991, Connerton 1992, Preston 1989, Suematsu 2002, Yamashita 2001, Buu 2003, Bender-Machado 2004, Carman 2008, Fleck 2009, Laurieri 2014, Yu 2018, Ronowska 2018]
- male Spargue-Dawley rats; Rattus norvegicus [Yamashita 2006]
- millet; Panicum sp. [Zeiher 1990]
- rhesus; Platyrrhini [Prass 1980]
- strain strain BY47410; Candida albicans [Carman 2008]
- ACOT12 (Q8WYK0); Homo sapiens [Suematsu 2006]
- Acot12 (Q99NB7); Rattus norvegicus [Suematsu 2001, Horibata 2013]
- Acot12 (Q9DBK0); Mus musculus [Horibata 2013]
- NMC1417 (A1KUS8); Neisseria meningitidis [Khandokar 2013]

Reaction and mechanism:
- acetyl-CoA + H2O = CoA + acetate (as shown by proton nuclear magnetic resonance spectroscopy the disappearance of acetyl CH3 from acetyl Coenzyme A occurres concomitantly with the appearance of a CH3 peak corresponding to that of free acetate and suggesting that folate is not acetylated during the reaction); Mus musculus [Laurieri 2014]
- acetyl-CoA + H2O = CoA + acetate (as shown by proton nuclear magnetic resonance spectroscopy the disappearance of acetyl CH3 from acetyl Coenzyme A occurrs concomitantly with the appearance of a CH3 peak corresponding to that of free acetate and suggesting that folate is not acetylated during the reaction); Homo sapiens [Laurieri 2014]
- acetyl-CoA + H2O = CoA + acetate (the bifunctional enzyme is identical with a 3-ketoacyl-CoA thiolase isozyme, i.e. THL, EC 2.3.1.9, determined by internal peptide amino acid sequence comparison); Rattus norvegicus [Yamashita 2006]

Natural substrates and products:
- acetyl-CoA + H2O -> ?; Rattus norvegicus, Ovis aries, Homo sapiens, Saccharomyces cerevisiae, Ascaris suum [Robinson 1976, Snoswell 1978, Grigat 1979, Prass 1980, Isohashi 1983a, Isohashi 1983b, Bronfman 1984, Söling 1985, Matsunaga 1985, Nakanishi 1988, Chabtree 1989, Lee 1990, De Mata 1997, Lee 1996, Garras 1995, Hovik 1991]
- acetyl-CoA + H2O -> CoA + acetate; Rattus norvegicus, Yarrowia lipolytica, Yarrowia lipolytica W29 [Yamashita 2006, Yu 2018, Ronowska 2018]
- acetyl-CoA + H2O -> CoA + acetate (Ach1p may be involved in a novel acetyl-CoA biogenesis and/or acetate utilization in mitochondria and thereby indirectly affect pseudohyphal development in yeast. Not involved in mitochondrial biogenesis); Saccharomyces cerevisiae [Buu 2003]
- acetyl-CoA + H2O -> CoA + acetate (the enzyme is responsible for production of free acetate); Rattus norvegicus [Yamashita 2001]

Substrates and products:
- isoform Ach1p catalyzes CoASH transfer from succinyl-CoA to acetate and shows only a minor acetyl-CoA-hydrolase activity. When the activity with different substrate couples is compared to that with propionyl-CoA and acetate, CoA-transferase activity increases by a factor of 3.6 with the couple succinyl-CoA and propionate and by a factor of 7.4 with the couple succinyl-CoA and acetate; Saccharomyces cerevisiae [Fleck 2009]
- substrate and chain-length specificity of the mitochondrial enzyme, overview; Rattus norvegicus [Yamashita 2006]
- 3-butenoyl-CoA -> 3-butenoate + CoA; Acidaminococcus fermentans [Mack 1997]
- acetoacetyl-CoA + H2O -> CoA + acetoacetate; Mus musculus [Horibata 2013]
- acetoacetyl-CoA -> acetoacetate + CoA; Rattus norvegicus, Ovis aries [Robinson 1976, Snoswell 1978, Prass 1980, Isohashi 1983b]
- acetyl-CoA + H2O -> CoA + acetate; Rattus norvegicus, Mesocricetus auratus, Ovis aries, Homo sapiens, Saccharomyces cerevisiae, Ascaris suum, Pisum sativum, Candida albicans, Saccharomyces cerevisiae SC5314, Mus musculus [Robinson 1976, Bernson 1976, Snoswell 1978, Grigat 1979, Prass 1980, Isohashi 1983a, Isohashi 1983b, Bronfman 1984, Söling 1985, Matsunaga 1985, Nakanishi 1988, Chabtree 1989, Lee 1990, De Mata 1997, Zeiher 1990, Lee 1996, Garras 1995, Hovik 1991, Yamashita 2001, Suematsu 2001, Carman 2008, Horibata 2013, Laurieri 2014]
- acetyl-CoA + H2O -> CoA + acetate (highly preferred substrate); Rattus norvegicus [Yamashita 2006]
- butanoyl-CoA + H2O -> CoA + butanoate (about 20% of the activity with acetyl-CoA); Rattus norvegicus [Suematsu 2001]
- butyryl-CoA + H2O -> butanoate + CoA; Rattus norvegicus, Ovis aries, Homo sapiens, Pisum sativum [Robinson 1976, Snoswell 1978, Grigat 1979, Prass 1980, Isohashi 1983b, Bronfman 1984, Söling 1985, Zeiher 1990]
- butyryl-CoA + H2O -> CoA + butanoate; Mus musculus [Horibata 2013]
- crotonyl-CoA -> trans-2-butenoate + CoA; Pisum sativum [Zeiher 1990]
- decanoyl-CoA -> decanoate + CoA; Ovis aries [Snoswell 1978]
- glutaryl-CoA -> glutarate + CoA; Acidaminococcus fermentans [Mack 1997]
- H2 + CO2 + CH3-H4SPt + CoASH -> acetyl-CoA + H4SPt + H2O; Methanosarcina barkeri [Grahame 1995]
- hexanoyl-CoA + H2O -> CoA + hexanoate (about 10% of the activity with acetyl-CoA); Rattus norvegicus [Suematsu 2001]
- hexanoyl-CoA -> hexanoate + CoA; Rattus norvegicus [Grigat 1979]
- lauroyl-CoA -> lauroate + CoA; Homo sapiens [Bronfman 1984]
- malonyl-CoA -> malonate + CoA; Rattus norvegicus [Robinson 1976]
- octanoyl-CoA -> octanoate + CoA; Rattus norvegicus [Robinson 1976, Isohashi 1983b]
- oleoyl-CoA -> oleate + CoA; Homo sapiens, Pisum sativum [Bronfman 1984, Zeiher 1990]
- palmitoyl-CoA -> palmitate + CoA; Homo sapiens, Pisum sativum [Bronfman 1984, Zeiher 1990]
- propionyl-CoA + H2O -> CoA + propionate; Rattus norvegicus, Ovis aries, Ascaris suum, Pisum sativum [Robinson 1976, Snoswell 1978, Prass 1980, De Mata 1997, Zeiher 1990]
- succinyl-CoA -> succinate + CoA; Rattus norvegicus, Ovis aries, Pisum sativum [Robinson 1976, Snoswell 1978, Zeiher 1990]
- valeryl-CoA -> pentanoate + CoA; Rattus norvegicus [Prass 1980]

Cofactors:
- ATP (enzyme is dependent on); Mus musculus [Suematsu 2002]
- folate (folate binds at the enzyme's active site, and facilitate acetyl coenzyme A hydrolysis); Mus musculus, Homo sapiens [Laurieri 2014]
- NADH (activates); Rattus norvegicus [Yamashita 2001]

Metals and ions:
- CaCl2 (more pronounced stimulation); Mesocricetus auratus [Bernson 1976]
- MgCl2 (slight stimulation); Mesocricetus auratus [Bernson 1976]

Activators (+):
- the enzyme is induced in mitochondria by di(2-ethylhexyl)phthalate; Rattus norvegicus [Yamashita 2006]
- 1,2-dimyristoylphosphatidylglycerol (activates mutant form lacking START domain); Mus musculus [Horibata 2013]
- 1-oleoyl-2-lysophosphatidylglycerol (activates mutant form lacking START domain); Mus musculus [Horibata 2013]
- 3-thiadicarboxylic acid (activity increases); Rattus norvegicus [Garras 1995]
- [arg8]vasotocin (activation); Rattus norvegicus [Namboodiri 1982]
- [tyr1]somatostatin (activation); Rattus norvegicus [Namboodiri 1982]
- acetate; Saccharomyces cerevisiae [Lee 1990]
- acetate (hydrolase increased 3fold by 100-250 mM acetate); Rattus norvegicus [Robinson 1976]
- acetyl-CoA (at time of rewarming 0.5 mM acetyl-CoA restores the activity about 50%); Rattus norvegicus [Isohashi 1984]
- adenosine 5'-[beta,gamma-imido]triphosphate (with adoPP[CH2]P a 2.5fold activation of the cold-labile cytosolic enzyme at 2 mM, with adoPP[NH]P a 3.7fold activation respectively); Rattus norvegicus [Söling 1985]
- ADP (0.0001 mM activates); Mesocricetus auratus [Bernson 1976]
- albumin (albumin enhances the reactivation of the monomeric form); Rattus norvegicus [Isohashi 1984]
- alpha-(p-chlorophenoxy)isobutyric acid (high activity of the enzyme for over 72h); Rattus norvegicus [Matsunaga 1985]
- ATP; Rattus norvegicus [Isohashi 1983b, Nakanishi 1985, Matsunaga 1985, Nakanishi 1988, Chabtree 1989, Nakanishi 1993, Hovik 1991]
- ATP (14fold activation of the cold-labile enzyme at 2 mM); Rattus norvegicus [Söling 1985]
- ATP (2 mM increases the hydrolytic rate); Rattus norvegicus [Prass 1980, Isohashi 1983a]
- ATP (at time of rewarming ATP greatly enhances the restoration of the activity, 2 mM ATP restores the enzyme activity about 70%); Rattus norvegicus [Isohashi 1984]
- ATP (cytosolic enzyme is stimulated, the mitochondrial enzyme seems unaffected); Rattus norvegicus [Garras 1995]
- bis(carboxymethylthio)-l,10 decane (rats fed a high-carbohydrate diet); Rattus norvegicus [Garras 1995]
- CTP (counteracts the inhibition of the cold-labile cytosolic enzyme by ADP); Rattus norvegicus [Söling 1985]
- cystamine; Rattus norvegicus [Namboodiri 1982]
- cystamine (10 mM activates by a mechanism of disulfide exchange); Rattus norvegicus [Namboodiri 1980]
- diacetylcystamine (activation); Rattus norvegicus [Namboodiri 1980]
- diphosphate (450 mM pyrophosphate restores the activity about 80% at time of rewarming); Rattus norvegicus [Isohashi 1984]
- disulfide peptides (activation); Rattus norvegicus [Namboodiri 1982]
- dithiothreitol (oxidized, activation); Rattus norvegicus [Namboodiri 1980]
- DL-beta-hydroxy-butyrate (hydrolase increases 50-70% by 100 mM DL-beta-hydroxy-butyrate); Rattus norvegicus [Robinson 1976]
- Dopa (activates mutant form lacking START domain); Mus musculus [Horibata 2013]
- ethyl chlorophenoxyisobutyrate (in rats on diet containing 0.5% clofibrate the activity increases 2-3fold); Rattus norvegicus [Nakanishi 1993]
- ethyl chlorophenoxyisobutyrate (no markable increase on clofibrate treatment); Rattus norvegicus [Hovik 1991]
- Ferredoxin (dependent on); Methanosarcina barkeri [Grahame 1995]
- fluoroacetate (hydrolase increases 50-70% by 100 mM fluoroacetate); Rattus norvegicus [Robinson 1976]
- galactose (higher activity); Saccharomyces cerevisiae [Lee 1990]
- GDP (at 0.5 mM nucleoside phosphate 100% stimulation in Trypanosoma brucei brucei MIAG 103 and 75% in Trypanosoma brucei brucei 427); Trypanosoma brucei brucei [Klein 1976]
- glycerol; Saccharomyces cerevisiae, Neurospora crassa [Lee 1990, Connerton 1992]
- GSH (activation); Rattus norvegicus [Namboodiri 1980]
- GSSG (activation); Rattus norvegicus [Namboodiri 1980]
- GTP; Rattus norvegicus [Nakanishi 1988]
- GTP (4.6fold activation of the cold-labile cytosolic enzyme at 2 mM); Rattus norvegicus [Söling 1985]
- L(-)-carnitine (stimulation at 3mM); Crithidia fasciculata, Trypanosoma cruzi, Trypanosoma brucei brucei, Trypanosoma dionisii, Trypanosoma vespertilionis [Klein 1976]
- NADH (stimulation); Rattus norvegicus [Garras 1995]
- Oxytocin (activation); Rattus norvegicus [Namboodiri 1982]
- penicillamine disulfide (activation); Rattus norvegicus [Namboodiri 1980]
- phosphate (920 mM phosphate restores the activity about 80% at time of rewarming); Rattus norvegicus [Isohashi 1984]
- phosphatidic acid (activates mutant form lacking START domain); Mus musculus [Horibata 2013]
- pressinoic acid (activation); Rattus norvegicus [Namboodiri 1982]
- propionate (hydrolase increases 50-70% by 250 mM propionate); Rattus norvegicus [Robinson 1976]
- Somatostatin (like[tyr1]somatostatin and tyr-somatostatin the most potent activator); Rattus norvegicus [Namboodiri 1982]
- tetradecylthioacetic acid (activity increases); Rattus norvegicus [Garras 1995]
- triiodothyronine (activity increases); Rattus norvegicus [Matsunaga 1985]
- Tyr-somatostatin (activation); Rattus norvegicus [Namboodiri 1982]
- Vasopressin (activation); Rattus norvegicus [Namboodiri 1982]

Inhibitors (-):
- 1,2-dimyristoyl phosphatidylglycerol; Mus musculus [Horibata 2013]
- 1-oleoyl-2-lysophosphatidic acid; Mus musculus [Horibata 2013]
- 2,3-Butanedione; Rattus norvegicus [Nakanishi 1988]
- ADP; Rattus norvegicus, Mus musculus [Isohashi 1983b, Nakanishi 1985, Matsunaga 1985, Nakanishi 1988, Garras 1995, Nakanishi 1993, Suematsu 2002]
- ADP (0.5 mM nucleoside phosphate inhibits for 32% in Trypanosoma brucei brucei MIAG 103 and for 31% in Trypanosoma brucei brucei 427); Trypanosoma brucei brucei [Klein 1976]
- ADP (1-10 mM inhibits); Rattus norvegicus [Robinson 1976]
- ADP (50% inhibition of the cold-labile cytosolic enzyme at 0.0145 mM); Rattus norvegicus [Söling 1985]
- ADP (complete inhibition by 2 mM); Rattus norvegicus [Prass 1980]
- AMP (inhibits at 50 mM the stimulation of the enzyme by ATP); Rattus norvegicus [Nakanishi 1988]
- ATP (0.5 mM nucleoside phosphate inhibits 49% in Trypanosoma brucei brucei 427); Trypanosoma brucei brucei, Rattus norvegicus [Klein 1976, Prass 1980, Söling 1985]
- ATP (0.5 mM nucleoside phosphate inhibits 49% in Trypanosoma brucei brucei 427; 1-10 mM inhibits the enzyme); Rattus norvegicus [Robinson 1976]
- CoA; Mesocricetus auratus, Rattus norvegicus, Ovis aries, Pisum sativum [Bernson 1976, Snoswell 1978, Nakanishi 1988, Zeiher 1990, Hovik 1991]
- CoA (0.1 mM causes over 50% inhibition); Rattus norvegicus [Robinson 1976]
- CoA (80% inhibition of the cold-labile cytosolic enzyme at 0.04 mM); Rattus norvegicus [Söling 1985]
- CoA (competitive); Rattus norvegicus [Yamashita 2001]
- DL-lipoic acid; Rattus norvegicus [Robinson 1976]
- Dopa; Mus musculus [Horibata 2013]
- EDTA (enhances the inactivation of the enzyme in the presence of iron and L-ascorbic acid); Rattus norvegicus [Nakanishi 1985]
- GDP; Rattus norvegicus [Nakanishi 1988]
- GDP (50% inhibition of the cold-labile cytosolic enzyme at 0.0145 mM); Rattus norvegicus [Söling 1985]
- glucose (enzyme activity is reduced in glucose-containing medium, the expression of ACH1 gene is repressed by glucose); Saccharomyces cerevisiae [Lee 1990]
- H2O2; Rattus norvegicus [Nakanishi 1985]
- Hydroxycitrate; Rattus norvegicus [Chabtree 1989]
- L-ascorbic acid (inactivation of the purified enzyme by incubation at 37°C, enhancing by addition of Cu2+, Fe2+ and Fe3+); Rattus norvegicus [Nakanishi 1985]
- NADH (0.001 mM inhibits); Mesocricetus auratus [Bernson 1976]
- naphthoquinone; Homo sapiens, Mus musculus [Laurieri 2014]
- palmitoyl-CoA; Rattus norvegicus, Mesocricetus auratus [Bernson 1976, Prass 1980]
- palmitoyl-CoA (0.0001 mM strongly inhibits); Mesocricetus auratus [Bernson 1976]
- Phenylglyoxal; Rattus norvegicus [Nakanishi 1988]
- phosphate (50% inhibition); Rattus norvegicus [Robinson 1976]
- phosphatidic acid; Mus musculus [Horibata 2013]
- Triton X-100; Rattus norvegicus [Prass 1980]
- valeryl-CoA; Rattus norvegicus [Nakanishi 1985, Nakanishi 1988]

Ki:
- 0.0145 mM for GDP; Rattus norvegicus [Nakanishi 1988]
- 0.0145 mM for GDP (cold-labile cytosolic enzyme); Rattus norvegicus [Söling 1985]
- 0.017 mM for CoA (pH 7.4); Rattus norvegicus [Yamashita 2001]

KM:
- 0.00006 mM for acetyl-CoA; Rattus norvegicus [Isohashi 1983b]
- 0.00006 mM for acetyl-CoA (tetrameric enzyme, in presence of 2mM ATP); Rattus norvegicus [Isohashi 1983a]
- 0.00017 mM for acetyl-CoA; Rattus norvegicus [Isohashi 1983b]
- 0.00017 mM for acetyl-CoA (dimeric enzyme, in presence of 2mM ATP); Rattus norvegicus [Isohashi 1983a]
- 0.051 mM for acetyl-CoA; Mesocricetus auratus [Bernson 1976]
- 0.074 mM for acetyl-CoA; Pisum sativum [Zeiher 1990]
- 0.075 mM for acetyl-CoA (pH 7.4); Rattus norvegicus [Yamashita 2001]
- 0.153 mM for acetyl-CoA (25°C, recombinant enzyme); Rattus norvegicus [Suematsu 2001]
- 0.22 mM for acetyl-CoA (25°C, native enzyme); Rattus norvegicus [Suematsu 2001]
- 0.33 mM for acetoacetyl-CoA (pH 8, 37°C, Vmax: 30 micromol/min/mg, wild-type); Mus musculus [Horibata 2013]
- 0.36 mM for acetyl-CoA (pH 8, 37°C, Vmax: 125 micromol/min/mg, wild-type); Mus musculus [Horibata 2013]
- 0.36 mM for acetyl-CoA (pH 8, 37°C, Vmax: 23.4 micromol/min/mg, mutant form lacking START domain); Mus musculus [Horibata 2013]
- 0.4 mM for acetyl-CoA; Rattus norvegicus [Hovik 1991]
- 0.41 mM for butyryl-CoA (pH 8, 37°C, Vmax: 44 micromol/min/mg, wild-type); Mus musculus [Horibata 2013]
- 0.5 mM for acetyl-CoA (in liver mitochondria); Rattus norvegicus [Grigat 1979]
- 15 mM for acetyl-CoA (in lysosomes); Rattus norvegicus [Grigat 1979]

kcat:
- 1.99 s-1 for acetyl-CoA (pH 8, 37°C, mutant form lacking START domain); Mus musculus [Horibata 2013]
- 7.26 s-1 for acetyl-CoA (pH 8, 37°C, wild-type); Mus musculus [Horibata 2013]

Specific activity:
- 15 µmol/min/mg (pH 8, 37°C, mutant form lacking START domain); Mus musculus [Horibata 2013]
- 329 µmol/min/mg; Rattus norvegicus [Suematsu 2001]
- 74.4 µmol/min/mg (pH 8, 37°C, wild-type); Mus musculus [Horibata 2013]

Function:
- malfunction (an enzyme deletion mutant exhibits the ability to utilize glucose for succinic acid production efficiently); Yarrowia lipolytica [Yu 2018]
- physiological function (complementation of an ach1 mutant with the coaT gene reverses the growth defect on acetate confirming the in vivo function of Ach1p as a CoA-transferase. Growth of an ach1p deletion mutant on the carboxylic acids lactate and pyruvate reveals no phenotype); Saccharomyces cerevisiae [Fleck 2009]

Expression:
- down-regulated (ACOT12 mRNA and protein levels in rat primary hepatocytes decrease following treatment with insulin); Rattus norvegicus [Horibata 2013]

Localisation:
- extramitochondrial; Rattus norvegicus [Prass 1980, Isohashi 1983a, Isohashi 1983b, Isohashi 1984, Bronfman 1984, Nakanishi 1985, Matsunaga 1985, Nakanishi 1988]
- cytoplasm; Rattus norvegicus [Ronowska 2018]
- cytoplasm (most of the Ach1p activity is distributed with mitochondria and little in the cytoplasm); Saccharomyces cerevisiae [Buu 2003]
- cytosol; Rattus norvegicus, Bradyrhizobium japonicum, Glycine max, Mus musculus, Homo sapiens [Grigat 1979, Söling 1985, Matsunaga 1985, Chabtree 1989, Garras 1995, Nakanishi 1993, Preston 1989, Suematsu 2002, Suematsu 2001, Suematsu 2006, Horibata 2013]
- lysosome; Rattus norvegicus [Grigat 1979]
- microsome; Sus scrofa, Rattus norvegicus [Gergely 1952, Grigat 1979, Garras 1995]
- mitochondrion; Rattus norvegicus, Mesocricetus auratus, Ovis aries, Homo sapiens, Ascaris suum, Spinacia oleracea, Pisum sativum, Zea mays, Solanum tuberosum, Ricinus communis, Cucumis sativus, Panicum sp., Glycine max [Robinson 1976, Bernson 1976, Snoswell 1978, Grigat 1979, Bronfman 1984, Söling 1985, Matsunaga 1985, De Mata 1997, Zeiher 1990, Garras 1995, Preston 1989, Yamashita 2001, Ronowska 2018]
- mitochondrion (exclusively); Rattus norvegicus [Yamashita 2006]
- mitochondrion (most of the Ach1p activity is distributed with mitochondria and little in the cytoplasm); Saccharomyces cerevisiae [Buu 2003]
- peroxisome; Rattus norvegicus [Garras 1995, Nakanishi 1993, Hovik 1991, Ronowska 2018]

Source tissue:
- ACH1 is present at low levels in D-glucose-containing medium, ACH1 expression is almost undetectable when lactate is the sole carbon source; Saccharomyces cerevisiae [Carman 2008]
- brain; Rattus norvegicus [Robinson 1976, Ronowska 2018]
- brown adipose tissue; Mesocricetus auratus, Rattus norvegicus [Bernson 1976, Yamashita 2006]
- cerebellum; Rattus norvegicus [Robinson 1976]
- flagellate; Crithidia fasciculata, Trypanosoma cruzi, Trypanosoma brucei brucei, Trypanosoma dionisii, Trypanosoma vespertilionis [Klein 1976]
- heart; Sus scrofa, Rattus norvegicus [Gergely 1952, Robinson 1976, Yamashita 2006]
- hepatocyte; Rattus norvegicus [Chabtree 1989]
- intestine; Rattus norvegicus [Yamashita 2006]
- kidney; Rattus norvegicus [Robinson 1976, Matsunaga 1985, Yamashita 2006]
- leaf; Spinacia oleracea, Pisum sativum, Zea mays, Solanum tuberosum, Ricinus communis, Cucumis sativus, Panicum sp. [Zeiher 1990]
- liver; Rattus norvegicus, Ovis aries, Gallus gallus, Cavia porcellus, Mus musculus, Bos taurus, Mesocricetus auratus, Platyrrhini, Homo sapiens [Robinson 1976, Snoswell 1978, Grigat 1979, Prass 1980, Isohashi 1983a, Isohashi 1983b, Isohashi 1984, Bronfman 1984, Söling 1985, Nakanishi 1985, Matsunaga 1985, Nakanishi 1988, Chabtree 1989, Garras 1995, Nakanishi 1993, Hovik 1991, Yamashita 2001, Suematsu 2001, Yamashita 2006, Suematsu 2006, Horibata 2013, Ronowska 2018]
- lung; Rattus norvegicus [Robinson 1976]
- muscle; Rattus norvegicus, Ascaris suum [Robinson 1976, De Mata 1997]
- nodule; Glycine max [Preston 1989]
- pinealocyte; Rattus norvegicus [Namboodiri 1980, Namboodiri 1982]
- pons; Rattus norvegicus [Robinson 1976]
- telencephalon; Rattus norvegicus [Robinson 1976]
- testis; Rattus norvegicus [Robinson 1976]

Variants:
- construction of transgenic tobacco plants overexpressing the enzyme in mitochondria, detailed analysis of effects on the tobacco plant primary metabolism, plants show a strong phenotype with reduced growth of plant organs, overview; Saccharomyces cerevisiae [Bender-Machado 2004]
- mutant form of ACOT12 lacking the START domain is not inhibited by lipids. Mutant forms both dimers and tetramers whereas wild-type forms only tetramers after addition of ATP; Mus musculus [Horibata 2013]
- G277S/G279S (mutant enzyme shows less than 5% of the activity of the wild-type enzyme); Saccharomyces cerevisiae [Buu 2003]
- G393E/G395S (mutant enzyme shows less than 5% of the activity of the wild-type enzyme); Saccharomyces cerevisiae [Buu 2003]

Subunits:
- x * 43000, SDS-PAGE; Rattus norvegicus [Yamashita 2006]
- dimer; Rattus norvegicus [Isohashi 1983b, Söling 1985]
- dimer (2 * 62000, SDS-PAGE); Rattus norvegicus [Suematsu 2001]
- dimer (2 * 62017, calculation from nucleotide sequence); Rattus norvegicus [Suematsu 2001]
- dimer (2 * 63000, SDS-PAGE); Rattus norvegicus [Isohashi 1983a]
- dimer (55.7% of mutant form lacking START domain form a mixture of active tetramers (31%) and dimers (23.9%)); Mus musculus [Horibata 2013]
- hexamer (crystal structure); Neisseria meningitidis [Khandokar 2013]
- monomer (sucrose density gradient centrifugation); Rattus norvegicus [Isohashi 1984]
- tetramer; Rattus norvegicus [Isohashi 1983a, Isohashi 1983b, Söling 1985]
- tetramer (4 * 64000, SDS-PAGE); Rattus norvegicus [Prass 1980]
- tetramer (4 * 77000 kDa, 45% of wild-type form active tetramers. 55.7% of mutant form lacking START domain form a mixture of active tetramers (31%) and dimers 23.9%); Mus musculus [Horibata 2013]

References:
[Gergely 1952] Gergely, J.; Hele, P.; Ramakrishnan, C.V. Succinyl and acetyl coenzyme A deacylases (1952), J. Biol. Chem., 198, 323-334.
[Klein 1976] Klein, R.A.; Miller, P.G.G.; Linstead, D.J. The enzymic hydrolysis of acetyl-coenzyme A by trypanosomatid flagellates (1976), Biochem. Soc. Trans., 4, 285-287.
[Robinson 1976] Robinson, J.B.; Mahan, D.E.; Koeppe, R.E. Studies on rat brain acyl-coenzyme A hydrolase (short chain) (1976), Biochem. Biophys. Res. Commun., 71, 959-965.
[Bernson 1976] Bernson, V.S.M. Acetyl-CoA hydrolase; activity, regulation and physiological significance of the enzyme in brown adipose tissue from hamster (1976), Eur. J. Biochem., 67, 403-410.
[Snoswell 1978] Snoswell, A.M.; Tubbs, P.K. Deacylation of acetyl-coenzyme A and acetylcarnitine by liver preparations (1978), Biochem. J., 171, 299-303.
[Grigat 1979] Grigat, K.P.; Koppe, K.; Seufert, C.D.; S๖ling, H.D. Acetyl-coenzyme A deacylase activity in liver is not an artifact. Subcellular distribution and substrate specificity of acetyl-coenzyme A deacylase activities in rat liver (1979), Biochem. J., 177, 71-79.
[Prass 1980] Prass, R.L.; Isohashi, F.; Utter, M.F. Purification and characterization of an extramitochondrial acetyl coenzyme A hydrolase from rat liver (1980), J. Biol. Chem., 255, 5215-5223.
[Namboodiri 1980] Namboodiri, M.A.A.; Weller, J.L.; Klein, D.C. Rapid and reversible activation of acetyl CoA hydrolase in intact pineal cells by disulfide exchange (1980), Biochem. Biophys. Res. Commun., 96, 188-195.
[Namboodiri 1982] Namboodiri, M.A.A.; Favilla, J.T.; Klein, D.C. Activation of pineal acetyl coenzyme A hydrolase by disulfide peptides (1982), J. Biol. Chem., 257, 10030-10032.
[Isohashi 1983a] Isohashi, F.; Nakanishi, Y.; Sakamoto, Y. Effects of nucleotides on a cold labile acetyl-CoA hydrolase from the supernatant fraction of rat liver (1983), Biochemistry, 22, 584-590.
[Isohashi 1983b] Isohashi, F.; Nakanishi, Y.; Sakamoto, Y. Factors affecting the cold inactivation of an acetyl-coenzyme-A hydrolase purified from the supernatant fraction of rat liver (1983), Eur. J. Biochem., 134, 447-452.
[Isohashi 1984] Isohashi, F.; Nakanishi, Y.; Matsunaga, T.; Sakamoto, Y. A cold-labile acetyl-coenzyme-A hydrolase from the supernatant fraction of rat liver. Reactivation and reconstitution of the active species from the inactive monomer (1984), Eur. J. Biochem., 142, 177-181.
[Bronfman 1984] Bronfman, M.; Leighton, F. Carnitine acyltransferase and acyl-coenzyme A hydrolase activities in human liver. Quantitative analysis of their subcellular localization (1984), Biochem. J., 224, 721-730.
[Söling 1985] Söling, H.D.; Rescher, C. On the regulation of cold-labile cytosolic and of mitochondrial acetyl-CoA hydrolase in rat liver (1985), Eur. J. Biochem., 147, 111-117.
[Nakanishi 1985] Nakanishi, Y.; Isohashi, F.; Matsunaga, T.; Sakamoto, Y. Oxidative inactivation of an extramitochondrial acetyl-CoA hydrolase by autoxidation of L-ascorbic acid (1985), Eur. J. Biochem., 152, 337-342.
[Matsunaga 1985] Matsunaga, T.; Isohashi, F.; Nakanishi, Y.; Sakamoto, Y. Physiological changes in the activities of extramitochondrial acetyl-CoA hydrolase in the liver of rats under various metabolic conditions (1985), Eur. J. Biochem., 152, 331-336.
[Nakanishi 1988] Nakanishi, Y.; Isohashi, F.; Ebisuno, S.; Sakamoto, Y. Binding of nucleotides to an extramitochondrial acetyl-CoA hydrolase from rat liver (1988), Biochemistry, 27, 4822-4826.
[Barker 1987] Barker, H.A.; D'Ari, L.; Kahn, J. Enzymatic reactions in the degradation of 5-aminovalerate by Clostridium aminovalericum (1987), J. Biol. Chem., 262, 8994-9003.
[Chabtree 1989] Chabtree, B.; Souter, M.J.; Anderson, S.E. Evidence that the production of acetate in rat hepatocytes is a predominantly cytoplasmic process (1989), Biochem. J., 257, 673-678.
[Mack 1997] Mack, M.; Buckel, W Conversion of glutaconate CoA-transferase from Acidaminococcus fermentans into an acyl-CoA hydrolase by site-directed mutagenesis (1997), FEBS Lett., 405, 209-212.
[Lee 1990] Lee, F.J.S.; Lin, L.W.; Smith, J.A. A glucose-repressible gene encodes acetyl-CoA hydrolase from Saccharomyces cerevisiae (1990), J. Biol. Chem., 265, 7413-7418.
[De Mata 1997] De Mata, Z.S.; de Bryn, B.; Saz, H.J. Acetyl-CoA hydrolase activity and function in Ascaris suum muscle mitochondria (1997), Comp. Biochem. Physiol. B, 166, 379-383.
[Zeiher 1990] Zeiher, C.A.; Randall, D.D. Identification and characterization of mitochondrial acetyl-coenzyme A hydrolase from Pisum sativum L. seedlings (1990), Plant Physiol., 94, 20-27.
[Lee 1996] Lee, F.J.S.; Lin, L.W.; Smith, J.A. Acetyl-CoA hydrolase involved in acetate utilization in Saccharomyces cerevisiae (1996), Biochim. Biophys. Acta, 1297, 105-109.
[Garras 1995] Garras, A.; Asiedu, D.K.; Berge, R.K. Subcellular localisation and induction of NADH-sensitive acetyl-CoA hydrolase and propionyl-CoA hydrolase activities in rat liver under lipogenic conditions after treatment with sulfur-substituted fatty acids (1995), Biochim. Biophys. Acta, 1255, 154-160.
[Grahame 1995] Grahame, D.A.; de Moll, E. Substrate and accessory protein requirements and thermodynamics of acetyl-CoA synthesis and cleavage in Methanosarcina barkeri (1995), Biochemistry, 34, 4617-4624.
[Nakanishi 1993] Nakanishi, Y.; Okamoto, K.; Isohashi, F. Effects of chronic administration of the peroxisome proliferator, clofibrate, on cytosolic acetyl-CoA hydrolase in rat liver (1993), Biochem. Pharmacol., 45, 1403-1407.
[Hovik 1991] Hovik, R.; Brodal, B.; Bartlett, K.; Osmundsen, H. Metabolism of acetyl-CoA by isolated peroxisomal fractions: formation of acetate and acetoacetyl-CoA (1991), J. Lipid Res., 32, 993-999.
[Connerton 1992] Connerton, I.F.; McCullough, W.; Fincham, J.R.S. An acetate-sensitive mutant of Neurospora crassa deficient in acetyl-CoA hydrolase (1992), J. Gen. Microbiol., 138, 1797-1800.
[Preston 1989] Preston, G.G.; Zeiher, C.; Wall, J.D.; Emerich, D.W. Acetate-activating enzymes of Bradyrhizobium japonicum bacteroids (1989), Appl. Environ. Microbiol., 55, 165-170.
[Suematsu 2002] Suematsu, N.; Okamoto, K.; Isohashi, F. Mouse cytosolic acetyl-CoA hydrolase, a novel candidate for a key enzyme involved in fat metabolism: cDNA cloning, sequencing and functional expression (2002), Acta Biochim. Pol., 49, 937-945.
[Yamashita 2001] Yamashita, H.; Kaneyuki, T.; Tagawa, K. Production of acetate in the liver and its utilization in peripheral tissues (2001), Biochim. Biophys. Acta, 1532, 79-87.
[Suematsu 2001] Suematsu, N.; Okamoto, K.; Shibata, K.; Nakanishi, Y.; Isohashi, F. Molecular cloning and functional expression of rat liver cytosolic acetyl-CoA hydrolase (2001), Eur. J. Biochem., 268, 2700-2709.
[Buu 2003] Buu, L.M.; Chen, Y.C.; Lee, F.J. Functional characterization and localization of acetyl-CoA hydrolase, Ach1p, in Saccharomyces cerevisiae (2003), J. Biol. Chem., 278, 17203-17209.
[Yamashita 2006] Yamashita, H.; Itsuki, A.; Kimoto, M.; Hiemori, M.; Tsuji, H. Acetate generation in rat liver mitochondria: acetyl-CoA hydrolase activity is demonstrated by 3-ketoacyl-CoA thiolase (2006), Biochim. Biophys. Acta, 1761, 17-23.
[Bender-Machado 2004] Bender-Machado, L.; Bäuerlein, M.; Carrari, F.; Schauer, N.; Lytovchenko,A.; Gibon, Y.; Kelly, A.A.; Ehlers Loureiro, M.; Müller-Röber, B.; Willmitzer, L.; Fernie, A.R. Expression of a yeast acetyl CoA hydrolase in the mitochondrion of tobacco plants inhibits growth and restricts photosynthesis (2004), Plant Mol. Biol., 55, 645-662.
[Suematsu 2006] Suematsu, N.; Isohashi, F. Molecular cloning and functional expression of human cytosolic acetyl-CoA hydrolase (2006), Acta Biochim. Pol., 53, 553-561.
[Carman 2008] Carman, A.J.; Vylkova, S.; Lorenz, M.C. Role of acetyl coenzyme A synthesis and breakdown in alternative carbon source utilization in Candida albicans (2008), Eukaryot. Cell, 7, 1733-1741.
[Fleck 2009] Fleck, C.B.; Brock, M. Re-characterisation of Saccharomyces cerevisiae Ach1p: fungal CoA-transferases are involved in acetic acid detoxification (2009), Fungal Genet. Biol., 46, 473-485.
[Khandokar 2013] Khandokar, Y.B.; Londhe, A.; Patil, S.; Forwood, J.K. Expression, purification and crystallization of acetyl-CoA hydrolase from Neisseria meningitidis (2013), Acta Crystallogr. Sect. F, 69, 1303-1306.
[Horibata 2013] Horibata, Y.; Ando, H.; Itoh, M.; Sugimoto, H. Enzymatic and transcriptional regulation of the cytoplasmic acetyl-CoA hydrolase ACOT12 (2013), J. Lipid Res., 54, 2049-2059.
[Laurieri 2014] Laurieri, N.; Dairou, J.; Egleton, J.E.; Stanley, L.A.; Russell, A.J.; Dupret, J.M.; Sim, E.; Rodrigues-Lima, F. From arylamine N-acetyltransferase to folate-dependent acetyl CoA hydrolase: impact of folic acid on the activity of (HUMAN)NAT1 and its homologue (MOUSE)NAT2 (2014), PLoS ONE, 9, e96370.
[Yu 2018] Yu, Q.; Cui, Z.; Zheng, Y.; Huo, H.; Meng, L.; Xu, J.; Gao, C. Exploring succinic acid production by engineered Yarrowia lipolytica strains using glucose at low pH (2018), Biochem. Eng. J., 139, 51-56 .
[Ronowska 2018] Ronowska, A.; Szutowicz, A.; Bielarczyk, H.; Gul-Hinc, S.; Klimaszewska-Lata, J.; Dys, A.; Zysk, M.; Jankowska-Kulawy, A. The regulatory effects of acetyl-CoA distribution in the healthy and diseased brain (2018), Front. Cell. Neurosci., 12, 169 .